A KEGG ortholog group

## Diseases
Autosomal recessive intellectual developmental disorder (H00768)

## Functional classification
KEGG Orthology (KO) > Brite Hierarchies > Protein families: genetic information processing > Chaperones and folding catalysts
Chaperones and folding catalysts > Other chaperones and cochaperones > Others

This ortholog is methyltransferase-like protein 23.
KEGG ortholog K23151
Symbol: METTL23
EC: 2.1.1.-

## Genes in model organisms
Homo sapiens (human): METTL23
Mus musculus (house mouse): Mettl23
Drosophila melanogaster (fruit fly): CG5013
Arabidopsis thaliana (thale cress): AT1G63855
Rattus norvegicus (rat): Mettl23
Danio rerio (zebrafish): 103909942, mettl23
Oryza sativa japonica (Japanese rice): 4328111

## References
Cloutier P et al. A newly uncovered group of distantly related lysine methyltransferases preferentially interact with molecular chaperones to regulate their activity. PLoS Genet 9:e1003210 (2013) doi:10.1371/journal.pgen.1003210
